Dithionite
Cricetulus griseus, Comparative Toxicogenomics Database, MeSH D004227

Dithionite results in decreased activity of protein:
- PAM (PMID 16704972)
